Pathway figure: Regulatory functions of the TGFB/Smad signaling pathway in the renal fibrosis
Paper: Traditional Chinese Medicine targeting the TGF-β/Smad signaling pathway as a potential therapeutic strategy for renal fibrosis. Hao Jiao, et al. Front Pharmacol. 2025;16(NA). PMC12130906, F2
Candidate Homo sapiens genes, from OCR of the figure and alias matching: TNF, CTCF, SMAD2, SMAD3, SMAD7, SMAD4

Caption: Regulatory functions of the TGF-β/Smad signaling pathway in the renal fibrosis. ECM deposition is the most important pathological change of renal fibrosis. TGF-β and extracellular matrix are the main factors affecting ECM. TGF-β can indirectly lead to ECM by inducing epigenetic modification and miRNA expression directly in the synthetic fiber matrix through the TGF-β/Smad signaling pathway, or by inducing the accumulation of myofibroblasts by inducing cell phenotypic transformation. The abnormal expression of metalloproteinases and CTGF in extracellular matrix is also an important reason for aggravating RF
